Automatic matches of the figure's words to Homo sapiens gene names (unchecked): GRB2, EGFR, IGF1R, BRAF, PTEN, CDKN2B, CDK4, MTOR, CCND1, CDK6, CDK2, CDK1

Caption: Mechanisms of resistance to CDK4/6 inhibition and MAPK pathway-targeted therapy in melanoma. Schematic representation of key molecular alterations enabling melanoma cells to bypass growth suppression mediated by MAPK pathway inhibition and CDK4/6 inhibition. MAPK pathway reactivation occurs through multiple mechanisms: loss of PTEN leading to PI3K–AKT–mTOR activation; upregulation of receptor tyrosine kinases (RTKs) such as EGFR, PDGFR-β, or IGF-1R; activating mutations in NRAS or MEK1/2; and emergence of alternative RAF isoform signaling via CRAF. Resistance to BRAF inhibitors may arise from BRAF splice variants (e.g., p61BRAF) or secondary mutations that enhance MAPK signaling. Cell cycle dysregulation occurs through gene amplification of CCND1, loss of CDK inhibitors from the CIP/KIP (p21CIP1, p27KIP1, p57KIP2) and INK4A (p15INK4B, p16INK4A, p18INK4C, p19INK4D) families, or activation of CDK2 kinase activity independently of CDK4/6. RB pathway alterations include loss of functional RB protein, resulting in uncontrolled E2F activity, or enhancement of CDK4/6 non-kinase functions, such as transcriptional upregulation of VEGF. These events can drive unchecked cell cycle progression from G1 to S phase, occasionally via non-canonical (CDK-independent) mechanisms. Immune evasion may be promoted by low tumor neoantigen expression or defective interferon-γ signaling, leading to reduced PD-L1 expression and impaired T-cell recognition
Paper: Advances in Cutaneous Melanoma Therapy: The Emerging Role of CDK4/6 Inhibitors. Uriel Kim, et al. Pharmacol Res. 2025 Nov;221(NA). PMC12776930, F4
Pathway figure: Resistance to CDK4/6 inhibition and MAPK pathway-targeted therapy in melanoma
